Mnk1 (MAPK interacting serine/threonine kinase 1)
Homo sapiens, Phospho.ELM

Substrates and sites (1):
- EIF4E (eukaryotic translation initiation factor 4E): S209 SHADTATKSGSTTKNRFVV; PMID 11463832
